Biosynthesis of ansamycins
KEGG reference pathway map01051
Class: Metabolism > Metabolism of terpenoids and polyketides

## Reactions
- UDP-glucose => UDP-3-ketoglucose. Reaction R06594: UDP-glucose + NAD+ <=> UDP-3-ketoglucose + NADH + H+ [EC 1.1.1.-]. Catalysed by oxidoreductase (rifL, asm44, K16015).
- UDP-3-ketoglucose => UDP-kanosamine. Reaction R06586: UDP-3-ketoglucose + L-Glutamate <=> UDP-kanosamine + 2-Oxoglutarate [EC 2.6.1.-]. Catalysed by 3-amino-5-hydroxybenzoate synthase (rifK, asm24, K16016).
- Reaction R06587: UDP-kanosamine <=> Kanosamine. Catalysed by AHBA synthesis associated protein (rifM, asm45, K16017).
- Kanosamine => Kanosamine 6-phosphate. Reaction R06588: ATP + Kanosamine <=> ADP + Kanosamine 6-phosphate [EC 2.7.1.179]. Catalysed by kanosamine 6-kinase (rifN, asm22, K16018).
- Reaction R06589: Kanosamine 6-phosphate <=> Aminofructose 6-phosphate [EC 5.3.1.-].
- Aminofructose 6-phosphate => Iminoerythrose 4-phosphate. Reaction R06590: Aminofructose 6-phosphate + D-Ribose 5-phosphate <=> Iminoerythrose 4-phosphate + Sedoheptulose 7-phosphate [EC 2.2.1.1]. Catalysed by transketolase (tktA, tktB, K00615).
- Iminoerythrose 4-phosphate => AminoDAHP. Reaction R06591: Iminoerythrose 4-phosphate + Phosphoenolpyruvate + H2O <=> AminoDAHP + Orthophosphate. Catalysed by 3,4-Dideoxy-4-amino-D-arabino-heptulosonate 7-phosphate synthase (rifH, K16019).
- AminoDAHP => AminoDHQ. Reaction R06592: AminoDAHP <=> AminoDHQ + Orthophosphate. Catalysed by 5-deoxy-5-amino-3-dehydroquinate synthase (rifG, asm47, K16020).
- AminoDHQ => 5-Amino-5-deoxy-3-dehydroshikimate. Reaction R06593: AminoDHQ <=> 5-Amino-5-deoxy-3-dehydroshikimate + H2O. Catalysed by 5-deoxy-5-amino-3-dehydroquinate dehydratase (rifJ, asm23, K16021).
- 5-Amino-5-deoxy-3-dehydroshikimate => 3-Amino-5-hydroxybenzoate. Reaction R06595: 5-Amino-5-deoxy-3-dehydroshikimate <=> 3-Amino-5-hydroxybenzoate + H2O [EC 4.2.1.144]. Catalysed by 3-amino-5-hydroxybenzoate synthase (rifK, asm24, K16016).
- Reaction R06597: Proansamycin X <=> Protorifamycin I.
- Reaction R06599: Proansamycin X <=> 34a-Deoxy-rifamycin W.
- Reaction R06991: 34a-Deoxy-rifamycin W <=> Rifamycin W.
- Reaction R06992: Rifamycin W <=> Rifamycin W-hemiacetal.
- Reaction R06994: Rifamycin W-hemiacetal <=> Demethyl-desacetyl-rifamycin S.
- Reaction R06996: Demethyl-desacetyl-rifamycin S <=> 27-O-Demethyl-25-O-desacetylrifamycin SV.
- 27-O-Demethyl-25-O-desacetylrifamycin SV => 27-O-Demethylrifamycin SV. Reaction R06997: Acetyl-CoA + 27-O-Demethyl-25-O-desacetylrifamycin SV <=> CoA + 27-O-Demethylrifamycin SV. Catalysed by acetyltransferase (rif20, K16023).
- 27-O-Demethylrifamycin SV => Rifamycin. Reaction R06998: S-Adenosyl-L-methionine + 27-O-Demethylrifamycin SV <=> S-Adenosyl-L-homocysteine + Rifamycin [EC 2.1.1.315]. Catalysed by 27-O-demethylrifamycin SV methyltransferase (rif14, K15467).
- Reaction R06600: Rifamycin <=> Rifamycin B.
- Reaction R06999: Rifamycin <=> Rifamycin S.
- Reaction R06993: Rifamycin W <=> Rifamycin Z.
- Reaction R06995: Rifamycin Z <=> Demethyl-desacetyl-rifamycin S.
- Reaction R09851: Proansamitocin <=> 19-Chloroproansamitocin. Catalysed by FADH2-dependent halogenase (asm12, K16033).
- Reaction R09852: 19-Chloroproansamitocin <=> 20-O-Methyl-19-chloroproansamitocin. Catalysed by 20-O-methyltransferase (asm7, K16034).
- 20-O-Methyl-19-chloroproansamitocin => N-Demethyl-desepoxymaytansinol. Reaction R09853: 20-O-Methyl-19-chloroproansamitocin + Carbamoyl phosphate <=> N-Demethyl-desepoxymaytansinol + Orthophosphate [EC 2.1.3.-]. Catalysed by 7-O-carbamoyltransferase (asm21, K16035).
- N-Demethyl-desepoxymaytansinol => N-Demethyl-desepoxyansamitocin P-3. Reaction R09854: N-Demethyl-desepoxymaytansinol + 2-Methylpropanoyl-CoA <=> N-Demethyl-desepoxyansamitocin P-3 + CoA. Catalysed by 3-O-acyltransferase (asm19, K16036).
- Reaction R09855: N-Demethyl-desepoxyansamitocin P-3 <=> N-Demethylansamitocin P-3. Catalysed by 4,5-epoxidase (asm11, K16037).
- N-Demethylansamitocin P-3 => Ansamitocin P-3. Reaction R09856: S-Adenosyl-L-methionine + N-Demethylansamitocin P-3 <=> S-Adenosyl-L-homocysteine + Ansamitocin P-3 [EC 2.1.1.-]. Catalysed by N-methyltransferase (asm10, K16038).
- N-Demethylansamitocin P-3 => Ansamitocinoside P-3. Reaction R09857: UDP-glucose + N-Demethylansamitocin P-3 <=> UDP + Ansamitocinoside P-3 [EC 2.4.1.-]. Catalysed by N-glycosyltransferase (asm25, K16039).
- Ansamitocinoside P-3 => 4''-O-Carbamoyl ansamitocinoside P-3. Reaction R09858: Ansamitocinoside P-3 + Carbamoyl phosphate <=> 4''-O-Carbamoyl ansamitocinoside P-3 + Orthophosphate [EC 2.1.3.-]. Catalysed by 7-O-carbamoyltransferase (asm21, K16035).

## Other orthologs on the map
- amide synthase (rifF, asm9, K15466)
- rifamycin polyketide synthase modules 1, 2 and 3 (rifA, K15670) [EC 6.2.1.74]
- rifamycin polyketide synthase modules 4, 5 and 6 (rifB, K15671)
- rifamycin polyketide synthase modules 7 and 8 (rifC_D, K15672)
- rifamycin polyketide synthase modules 9 and 10 (rifE, K15673)
- flavoprotein hydroxylase (rif19, K16022)
- methoxymalonate biosynthesis protein (asm13, K16024)
- methoxymalonate biosynthesis acyl carrier protein (asm14, K16025)
- 2-hydroxy-3-oxopropanoyl-[acyl-carrier-protein] 3-hydroxylase (asm15, fkbI, K16026) [EC 1.2.99.11]
- methoxymalonate biosynthesis protein (asm16, K16027)
- O-methyltransferase (asm17, K16028)
- ansamitocin polyketide synthase A (asmA, K16029)
- ansamitocin polyketide synthase B (asmB, K16030)
- ansamitocin polyketide synthase C (asmC, K16031)
- ansamitocin polyketide synthase D (asmD, K16032)

## Related pathways
- Amino sugar and nucleotide sugar metabolism (map00520)
- Rifamycins (map07023)

## Cross-references
- GO: 0033070

## References
- Kang Q et al. Biosynthesis of 3,5-AHBA-derived natural products. Nat Prod Rep 29:243-63 (2012) doi:10.1039/c2np00019a
- Floss HG et al. The biosynthesis of 3-amino-5-hydroxybenzoic acid (AHBA), the precursor of mC7N units in ansamycin and mitomycin antibiotics: a review. J Antibiot (Tokyo) 64:35-44 (2011) doi:10.1038/ja.2010.139
- Guo J and Frost JW. Kanosamine biosynthesis: a likely source of the aminoshikimate pathway's nitrogen atom. J Am Chem Soc 124:10642-3 (2002) doi:10.1021/ja026628m
- Wenzel SC et al. On the biosynthetic origin of methoxymalonyl-acyl carrier protein, the substrate for incorporation of "glycolate" units into ansamitocin and soraphen A. J Am Chem Soc 128:14325-36 (2006) doi:10.1021/ja064408t
- Kato Y et al. Functional expression of genes involved in the biosynthesis of the novel polyketide chain extension unit, methoxymalonyl-acyl carrier protein, and engineered biosynthesis of 2-desmethyl-2-methoxy-6-deoxyerythronolide B. J Am Chem Soc 124:5268-9 (2002) doi:10.1021/ja0127483
- Yu TW et al. The biosynthetic gene cluster of the maytansinoid antitumor agent ansamitocin from Actinosynnema pretiosum. Proc Natl Acad Sci U S A 99:7968-73 (2002) doi:10.1073/pnas.092697199
- Spiteller P et al. The post-polyketide synthase modification steps in the biosynthesis of the antitumor agent ansamitocin by Actinosynnema pretiosum. J Am Chem Soc 125:14236-7 (2003) doi:10.1021/ja038166y
- Taft F et al. Timing of the Delta(10,12)-Delta(11,13) double bond migration during ansamitocin biosynthesis in Actinosynnema pretiosum. J Am Chem Soc 131:3812-3 (2009) doi:10.1021/ja8088923
- Li Y et al. Dual carbamoylations on the polyketide and glycosyl moiety by asm21 result in extended ansamitocin biosynthesis. Chem Biol 18:1571-80 (2011) doi:10.1016/j.chembiol.2011.11.007
- Wu Y et al. N-methylation of the amide bond by methyltransferase asm10 in ansamitocin biosynthesis. Chembiochem 12:1759-66 (2011) doi:10.1002/cbic.201100062
- Zhao P et al. Amide N-glycosylation by Asm25, an N-glycosyltransferase of ansamitocins. Chem Biol 15:863-74 (2008) doi:10.1016/j.chembiol.2008.06.007
- Arakawa K et al. Characterization of the early stage aminoshikimate pathway in the formation of 3-amino-5-hydroxybenzoic acid: the RifN protein specifically converts kanosamine into kanosamine 6-phosphate. J Am Chem Soc 124:10644-5 (2002) doi:10.1021/ja0206339
- Watanabe K et al. Engineered biosynthesis of an ansamycin polyketide precursor in Escherichia coli. Proc Natl Acad Sci U S A 100:9774-8 (2003) doi:10.1073/pnas.1632167100
- Floss HG and Yu TW. Rifamycin-mode of action, resistance, and biosynthesis. Chem Rev 105:621-32 (2005) doi:10.1021/cr030112j
- Xu J et al. Isolation and characterization of 27-O-demethylrifamycin SV methyltransferase provides new insights into the post-PKS modification steps during the biosynthesis of the antitubercular drug rifamycin B by Amycolatopsis mediterranei S699. Arch Biochem Biophys 411:277-88 (2003) doi:10.1016/S0003-9861(03)00004-3
- Xiong Y et al. A homologue of the Mycobacterium tuberculosis PapA5 protein, rif-orf20, is an acetyltransferase involved in the biosynthesis of antitubercular drug rifamycin B by Amycolatopsis mediterranei S699. Chembiochem 6:834-7 (2005) doi:10.1002/cbic.200400387
- Xu J et al. Identification of tailoring genes involved in the modification of the polyketide backbone of rifamycin B by Amycolatopsis mediterranei S699. Microbiology 151:2515-28 (2005) doi:10.1099/mic.0.28138-0
- PubMed ids linked to this entry: 11996558, 12060743, 12207504, 12207505, 12623077, 12888623, 14624546, 15700959, 15791687, 16079331, 17076505, 18721757, 19292483, 21081954, 21681880, 22193711, 22195559
